Organism: Escherichia coli K-12
EC: 6.2.1.-

Function:
Involved in catalytic activity. Catalyzes the esterification, concomitant with transport, of exogenous fatty acids into metabolically active CoA thioesters for subsequent degradation or incorporation into phospholipids. It has a low activity on medium or long chain fatty acids and is maximally active on C6 and C8 substrates.

Reactions catalysed:
Adenosine triphosphate + Coenzyme A + Caproic acid => Adenosine monophosphate + Hexanoyl-CoA

Enzyme or complex: short chain acyl-CoA synthetase (Short-chain-fatty-acid--CoA ligase, fadK, UniProt P38135)